Ubiquinone biosynthesis in Cronobacter sakazakii (strain ATCC BAA-894) (Enterobacter sakazakii)

Class: Cofactor biosynthesis

Member: 4-hydroxybenzoate octaprenyltransferase, gene ubiA (ESA_00086), UniProt A7MPP0, EC 2.5.1.39
  all-trans-octaprenyl diphosphate + 4-hydroxybenzoate = 4-hydroxy-3-(all-trans-octaprenyl)benzoate + diphosphate [RHEA:27782]
  Cofactors: Mg(2+)
  Location: Cell inner membrane; Multi-pass membrane protein
  Function: Catalyzes the prenylation of para-hydroxybenzoate (PHB) with an all-trans polyprenyl group. Mediates the second step in the final reaction sequence of ubiquinone-8 (UQ-8) biosynthesis, which is the condensation of the polyisoprenoid side chain with PHB, generating the first membrane-bound Q intermediate 3-octaprenyl-4-hydroxybenzoate.
  Evidence for the pathway: by sequence model
Member: Chorismate pyruvate-lyase, gene ubiC (ESA_00085), UniProt A7MPN9, EC 4.1.3.40
  chorismate = 4-hydroxybenzoate + pyruvate [RHEA:16505]
  Location: Cytoplasm
  Function: Removes the pyruvyl group from chorismate, with concomitant aromatization of the ring, to provide 4-hydroxybenzoate (4HB) for the ubiquinone pathway.
  Evidence for the pathway: by sequence model
Member: 3-octaprenyl-4-hydroxybenzoate carboxy-lyase, gene ubiD (ESA_03718), UniProt A7MQM8, EC 4.1.1.98
  a 4-hydroxy-3-(all-trans-polyprenyl)benzoate + H(+) = a 2-(all-trans-polyprenyl)phenol + CO2 [RHEA:41680]
  Cofactors: prenylated FMN, Mn(2+)
  Location: Cell membrane; Peripheral membrane protein
  Function: Catalyzes the decarboxylation of 3-octaprenyl-4-hydroxy benzoate to 2-octaprenylphenol, an intermediate step in ubiquinone biosynthesis.
  Evidence for the pathway: by sequence model
Member: Ubiquinone/menaquinone biosynthesis C-methyltransferase UbiE, gene ubiE (ESA_03727), UniProt A7MQL7, EC 2.1.1.163, 2.1.1.201
  a 2-demethylmenaquinol + S-adenosyl-L-methionine = a menaquinol + S-adenosyl-L-homocysteine + H(+) [RHEA:42640]
  a 2-methoxy-6-(all-trans-polyprenyl)benzene-1,4-diol + S-adenosyl-L-methionine = a 5-methoxy-2-methyl-3-(all-trans-polyprenyl)benzene-1,4-diol + S-adenosyl-L-homocysteine + H(+) [RHEA:28286]
  Evidence for the pathway: by sequence model
Member: Ubiquinone biosynthesis O-methyltransferase, gene ubiG (ESA_00968), UniProt A7MPA9, EC 2.1.1.222, 2.1.1.64
  a 3-demethylubiquinol + S-adenosyl-L-methionine = a ubiquinol + S-adenosyl-L-homocysteine + H(+) [RHEA:44380]
  a 3-(all-trans-polyprenyl)benzene-1,2-diol + S-adenosyl-L-methionine = a 2-methoxy-6-(all-trans-polyprenyl)phenol + S-adenosyl-L-homocysteine + H(+) [RHEA:31411]
  Evidence for the pathway: by sequence model
Regulator: Probable protein kinase UbiB, gene ubiB (ESA_03725), UniProt A7MQL5, EC 2.7.-.-
  Location: Cell inner membrane; Multi-pass membrane protein
  Function: Is probably a protein kinase regulator of UbiI activity which is involved in aerobic coenzyme Q (ubiquinone) biosynthesis.
